Ortholog: short stature homeobox protein
KEGG ortholog K09331
Symbol: SHOX

Diseases:
SHOX-related short stature (H00492)

Functional classification:
KEGG Orthology (KO) > Brite Hierarchies > Protein families: genetic information processing > Transcription factors
Transcription factors > Eukaryotic type > Helix-turn-helix > Homeo domain Paired-related

Genes in model organisms:
Homo sapiens (human): SHOX, SHOX2
Mus musculus (house mouse): Shox2
Drosophila melanogaster (fruit fly): CG34367
Rattus norvegicus (rat): Shox2
Danio rerio (zebrafish): shox2, shox

References:
Rao E et al. Pseudoautosomal deletions encompassing a novel homeobox gene cause growth failure in idiopathic short stature and Turner syndrome. Nat Genet 16:54-63 (1997) PMID:9140395
Blaschke RJ et al. SHOT, a SHOX-related homeobox gene, is implicated in craniofacial, brain, heart, and limb development. Proc Natl Acad Sci U S A 95:2406-11 (1998) PMID:9482898
